Lysine biosynthesis in Candidatus Midichloria mitochondrii
Subsystem of Lesiczka2024 - Genome-scale Metabolic Model Midichloria mitochondrii (BioModels MODEL2404170001), a genome-scale metabolic model of Candidatus Midichloria mitochondrii. It holds 7 reactions and 7 genes.
The model assigns no subsystems; reactions are grouped by the KEGG pathway of their KEGG reaction, so a group may be only a fragment of its pathway.

1. Aspartate-semialdehyde dehydrogenase (ASAD), EC 1.2.1.11
   L-Aspartate 4-semialdehyde + NADP+ + Phosphate ⇌ 4-Phospho-L-aspartate + H+ + NADPH  (cytosol)
   Genes: Ir9_Mm_00900

2. Aspartate kinase (ASPK), EC 2.7.2.4
   L-Aspartate + ATP ⇌ 4-Phospho-L-aspartate + ADP  (cytosol)
   Genes: Ir9_Mm_00899 or Ir9_Mm_01343

3. Succinyl-diaminopimelate desuccinylase (SDPDS), EC 3.5.1.18
   H2O + N-Succinyl-LL-2,6-diaminoheptanedioate → LL-2,6-Diaminoheptanedioate + Succinate  (cytosol)
   Genes: Ir9_Mm_01200

4. Diaminopimelate epimerase (DAPE), EC 5.1.1.7
   LL-2,6-Diaminoheptanedioate ⇌ Meso-2,6-Diaminoheptanedioate  (cytosol)

5. Diaminopimelate decarboxylase (DAPDC), EC 4.1.1.20
   Meso-2,6-Diaminoheptanedioate + H+ → CO2 + L-Lysine  (cytosol)
   Genes: Ir9_Mm_00895 or Ir9_Mm_00896

6. Succinyldiaminopimelate transaminase (SDPTA), EC 2.6.1.17
   2-Oxoglutarate + N-Succinyl-LL-2,6-diaminoheptanedioate ⇌ L-Glutamate + N-Succinyl-2-L-amino-6-oxoheptanedioate  (cytosol)

7. Tetrahydrodipicolinate succinylase (THDPS), EC 2.3.1.117
   H2O + Succinyl-CoA + 2,3,4,5-Tetrahydrodipicolinate → CoA + N-Succinyl-2-L-amino-6-oxoheptanedioate  (cytosol)
   Genes: Ir9_Mm_00184